PSENEN: pathway-derived functional interactions
Reactome functional interaction network. Organism: Homo sapiens.

- PSENEN acts on [activation, catalysis] NOTCH1, NOTCH2, NOTCH3, NOTCH4, TRAF6.
- PSENEN acts on [activation] CNTN1, CNTN6, CTNNB1, DLL1, DLL4, DNER, DTX1, FBXW11, SDC3, SORT1, ZNF274.
- PSENEN acts on [catalysis] APP, CD44, CDH1, CDH3, EPHB1, EPHB2, EPHB3, EPHB4, EPHB6, ERBB4, ITGB3BP, LRP1, LRP1B, LRP2, LRP3, LRP4, LRP5, LRP6, NGF, NGFR, TGFBR3, YBX1.
- PSENEN is functionally linked, without direction, to [same complex, shared input] APH1B, NCSTN, PSEN1, PSEN2.
- PSENEN is functionally linked, without direction, to [same complex] APH1A.